Reaction: D-phenylalanine (MNXM2365) + O2 (MNXM735438) + H2O (WATER) = NH4(+) (MNXM729302) + 3-phenylpyruvate (MNXM730221) + H2O2 (MNXM732620)
Mass and charge balanced.
Compounds:
- D-phenylalanine (MNXM2365; chebi:57981), C9H11NO2, charge 0, SMILES [NH3+][C@H](CC1=CC=CC=C1)C(=O)[O-]
- O2 (MNXM735438; chebi:15379), O2, charge 0, SMILES O=O
- H2O (WATER; mnx:WATER), H2O, charge 0, SMILES [H]O[H]
- NH4(+) (MNXM729302; chebi:28938), H4N, charge 1, SMILES [H][N+]([H])([H])[H]
- 3-phenylpyruvate (MNXM730221; chebi:18005), C9H7O3, charge -1, SMILES O=C([O-])C(=O)CC1=CC=CC=C1
- H2O2 (MNXM732620; chebi:16240), H2O2, charge 0, SMILES [H]OO[H]

The same reaction in each source database:
- Rhea: D-phenylalanine + O2 + H2O = 3-phenylpyruvate + H2O2 + NH4(+)
- SABIO-RK: H2O + O2 + D-Phenylalanine = NH3 + H2O2 + Phenylpyruvate

Names: D-amino-acid oxidase
EC numbers: 1.4.3.3 (D-amino-acid oxidase)
Source identifiers: Rhea 70963, SABIO-RK 6498
MetaNetX MNXR144433
